A pathway in Homo sapiens.

How the pathway is wired (the order is not curated; it follows the arrows of the diagram):
1. Insulin binds (IRS2, IRS1)
2. (IRS2, IRS1) inhibits FOXA2 (PMID 14500912)
3. SLC27A5 needs FOXA2
4. (ABCC2, SLCO1B1) needs FOXA2
5. FOXA2 stimulates (GSTA1, GSTA2, GSTM2)
6. FOXA2 stimulates MTTP
7. FOXA2 stimulates (ABCC4, ABCC3)
8. IRS1 -- IRS2
9. IRS2 inhibits FOXO1
10. PPARGC1B modifies FOXA2
11. ChREBP (MLXIPL) needs (FOXA2, FOXA1)
12. (FASN, Acetyl-CoA carboxylase 1 (ACACA)) stimulates TAGs
13. TAGs leads to Apolipoprotein B-100 (APOB) (catalysed by MTTP)
14. Insulin stimulates SREBP-1c (SREBF1)
15. SREBP-1c (SREBF1) inhibits FOXO1
16. SREBP-1c (SREBF1) binds FASN

Members (21): IRS2, APOB, FOXA2, PPARGC1B, FASN, GSTA1, ACACA, IRS1, ABCC4, ABCC3, ABCC2, MLXIPL, SLC27A5, SLCO1B1, SREBF1, FOXO1, GSTA2, INS, FOXA1, GSTM2, MTTP

Compounds: TAGs (ChEBI 17855)

This is the pathway: FOXA2 pathway
Homo sapiens pathway, WikiPathways WP5066
Classified as: regulatory pathway

Role of Foxa2 in homeostatis of metabolic processes.

Literature for components:
- SREBP-1c (SREBF1): PMID 12440980
- MTTP: PMID 12440980
- FOXA2: PMID 16459311
References:
- Bochkis IM et al. (2008) Hepatocyte-specific ablation of Foxa2 alters bile acid homeostasis and results in endoplasmic reticulum stress. Nat Med. PMID 18660816
- Wolfrum C et al. (2003) Insulin regulates the activity of forkhead transcription factor Hnf-3beta/Foxa-2 by Akt-mediated phosphorylation and nuclear/cytosolic localization. Proc Natl Acad Sci U S A. PMID 14500912
- Horton JD (2002) Sterol regulatory element-binding proteins: transcriptional activators of lipid synthesis. Biochem Soc Trans. PMID 12440980
- Wolfrum C et al. (2006) Coactivation of Foxa2 through Pgc-1beta promotes liver fatty acid oxidation and triglyceride/VLDL secretion. Cell Metab. PMID 16459311
- Gao N et al. (2010) Foxa1 and Foxa2 maintain the metabolic and secretory features of the mature beta-cell. Mol Endocrinol. PMID 20534694